1,25-dihydroxyvitamin D
Homo sapiens, Comparative Toxicogenomics Database, MeSH C097949

1,25-dihydroxyvitamin D results in decreased expression of mRNA:
- CDC25A, MYC (PMID 23112173)
- NPPA (PMID 15837528)
- RXRA (PMID 15331595)

1,25-dihydroxyvitamin D results in increased expression of mRNA:
- MXD1 (PMID 23112173)
- TRPV6 (PMID 16362534)
- TXNIP (PMID 16061374)

1,25-dihydroxyvitamin D affects the localization of protein:
- BAX, TXN (PMID 16061374)

1,25-dihydroxyvitamin D results in increased expression of protein:
- IL10, IL17A (PMID 20211254)

1,25-dihydroxyvitamin D results in decreased expression of protein:
- PTH, PTHLH (PMID 10638776)

1,25-dihydroxyvitamin D binds to protein:
- VDR (PMID 15837528)

Interactions in context:
- 1,25-dihydroxyvitamin D inhibits the reaction [Lipopolysaccharides results in increased secretion of CCL5 protein] (PMID 16367934)
- 1,25-dihydroxyvitamin D inhibits the reaction [HDAC2 protein binds to CDC25A enhancer] (PMID 23112173)
- 1,25-dihydroxyvitamin D inhibits the reaction [MXD1 protein binds to CDC25A enhancer] (PMID 23112173)
- 1,25-dihydroxyvitamin D inhibits the reaction [MYC protein binds to CDC25A enhancer] (PMID 23112173)
- 1,25-dihydroxyvitamin D inhibits the reaction [SIN3A protein binds to CDC25A enhancer] (PMID 23112173)
- 1,25-dihydroxyvitamin D inhibits the reaction [VDR protein binds to CDC25A enhancer] (PMID 23112173)
- U 0126 inhibits the reaction [1,25-dihydroxyvitamin D results in increased expression of COL1A1 mRNA] (PMID 15331595)
- U 0126 promotes the reaction [1,25-dihydroxyvitamin D results in increased expression of COL1A1 mRNA] (PMID 15331595)
- 1,25-dihydroxyvitamin D inhibits the reaction [Lipopolysaccharides results in increased secretion of CXCL8 protein] (PMID 16367934)
- U 0126 inhibits the reaction [1,25-dihydroxyvitamin D results in increased expression of CYP24A1 mRNA] (PMID 15331595)
- U 0126 promotes the reaction [1,25-dihydroxyvitamin D results in increased expression of CYP24A1 mRNA] (PMID 15331595)
- FBXW7 protein affects the reaction [1,25-dihydroxyvitamin D results in decreased degradation of and results in increased expression of MXD1 protein] (PMID 23112173)
- FBXW7 protein affects the reaction [1,25-dihydroxyvitamin D results in increased degradation of and results in decreased expression of MYC protein] (PMID 23112173)
- 2-(4-morpholinyl)-8-phenyl-4H-1-benzopyran-4-one inhibits the reaction [HRAS protein inhibits the reaction [1,25-dihydroxyvitamin D results in increased activity of VDR protein]] (PMID 18829283)
- HRAS protein inhibits the reaction [1,25-dihydroxyvitamin D results in increased activity of VDR protein] (PMID 18829283)
- 1,25-dihydroxyvitamin D inhibits the reaction [Lipopolysaccharides results in increased secretion of IL6 protein] (PMID 16367934)
- 1,25-dihydroxyvitamin D results in increased phosphorylation of and results in increased activity of MAPK1 protein (PMID 15331595)
- 1,25-dihydroxyvitamin D results in increased phosphorylation of and results in increased activity of MAPK3 protein (PMID 15331595)
- [1,25-dihydroxyvitamin D co-treated with Okadaic Acid] promotes the reaction [VDR protein mutant form binds to MED1 protein] (PMID 16059639)
- 1,25-dihydroxyvitamin D promotes the reaction [MXD1 protein binds to VDR protein] (PMID 23112173)
- 1,25-dihydroxyvitamin D results in decreased degradation of and results in increased expression of MXD1 protein (PMID 23112173)
- 1,25-dihydroxyvitamin D promotes the reaction [MYC protein binds to VDR protein] (PMID 23112173)
- 1,25-dihydroxyvitamin D results in increased degradation of and results in decreased expression of MYC protein (PMID 23112173)
- VDR protein affects the reaction [1,25-dihydroxyvitamin D results in increased degradation of and results in decreased expression of MYC protein] (PMID 23112173)
- 1,25-dihydroxyvitamin D promotes the reaction [VDR protein binds to RXRA protein] (PMID 15837528)
- Dactinomycin inhibits the reaction [1,25-dihydroxyvitamin D results in increased expression of TRPV6 mRNA] (PMID 16362534)
- [1,25-dihydroxyvitamin D co-treated with Okadaic Acid] results in increased activity of VDR protein mutant form (PMID 16059639)
- [1,25-dihydroxyvitamin D co-treated with U 0126] results in increased expression of VDR protein (PMID 15331595)
- 1,25-dihydroxyvitamin D results in increased stability of and results in increased expression of VDR protein (PMID 15331595)

Effects on cell and tissue processes:
- 1,25-dihydroxyvitamin D results in increased positive regulation of T-helper 17 type immune response, in CD4-Positive T-Lymphocytes (PMID 20211254)
- [Cholecalciferol results in increased vitamin D3 metabolic process] which results in increased abundance of 1,25-dihydroxyvitamin D, in Serum (PMID 21179201)
